Equation: (R)-methylmalonyl-CoA = (S)-methylmalonyl-CoA
Left side:
- (R)-methylmalonyl-CoA [(R)-methylmalonyl-CoA(5−)]: CHEBI:57326; formula C25H35N7O19P3S, charge -5; SMILES C[C@H](C(=O)[O-])C(=O)SCCNC(=O)CCNC(=O)[C@H](O)C(C)(C)COP(=O)([O-])OP(=O)([O-])OC[C@H]1O[C@@H](n2cnc3c(N)ncnc32)[C@H](O)[C@@H]1OP(=O)([O-])[O-]
Right side:
- (S)-methylmalonyl-CoA [(S)-methylmalonyl-CoA(5−)]: CHEBI:57327; formula C25H35N7O19P3S, charge -5; SMILES C[C@@H](C(=O)[O-])C(=O)SCCNC(=O)CCNC(=O)[C@H](O)C(C)(C)COP(=O)([O-])OP(=O)([O-])OC[C@H]1O[C@@H](n2cnc3c(N)ncnc32)[C@H](O)[C@@H]1OP(=O)([O-])[O-]
Reaction SMILES (left to right): C[C@H](C(=O)[O-])C(=O)SCCNC(=O)CCNC(=O)[C@H](O)C(C)(C)COP(=O)([O-])OP(=O)([O-])OC[C@H]1O[C@@H](N2C=NC3=C2N=CN=C3N)[C@H](O)[C@@H]1OP(=O)([O-])[O-]>>C[C@@H](C(=O)[O-])C(=O)SCCNC(=O)CCNC(=O)[C@H](O)C(C)(C)COP(=O)([O-])OP(=O)([O-])OC[C@H]1O[C@@H](N2C=NC3=C2N=CN=C3N)[C@H](O)[C@@H]1OP(=O)([O-])[O-]
Status: approved, chemically balanced.

Enzymes curated in Swiss-Prot (6 proteins, 6 organisms):
- Cereibacter sphaeroides (strain ATCC 17023 / DSM 158 / JCM 6121 / CCUG 31486 / LMG 2827 / NBRC 12203 / NCIMB 8253 / ATH 2.4.1.) (Rhodobacter sphaeroides): epi (Q3IZP4; physiological direction right-to-left; experimental; PMID:18819910)
- Homo sapiens (Human): MCEE (Q96PE7; physiological direction right-to-left; experimental; PMID:11481338)
- Pyrococcus horikoshii (strain ATCC 700860 / DSM 12428 / JCM 9974 / NBRC 100139 / OT-3): PH0272 (O58010; experimental; PMID:11481338, PMID:14586582)
- Bos taurus (Bovine): MCEE (Q2KIZ3; physiological direction right-to-left; by similarity)
- Dictyostelium discoideum (Social amoeba): mcee (Q553V2; physiological direction right-to-left; by similarity)
- Mus musculus (Mouse): Mcee (Q9D1I5; physiological direction right-to-left; by similarity)

Literature: PMID:14586582, PMID:6311169, PMID:11481338, PMID:6311170

Enzyme classification: EC 5.1.99.1, methylmalonyl-CoA epimerase
Gene Ontology function: GO:0004493 methylmalonyl-CoA epimerase activity
Cross-references: M-CSA M0033; Reactome R-HSA-71020.4; EcoCyc METHYLMALONYL-COA-EPIM-RXN; MetaCyc METHYLMALONYL-COA-EPIM-RXN; KEGG R02765
Rhea entry RHEA:20553.
